mono-benzyl phthalate
Homo sapiens, Comparative Toxicogenomics Database, MeSH C103325

Mono-benzyl phthalate affects the expression of mRNA:
- DACT3-AS1, DBH-AS1, MALAT1, MEG9, ZFAS1 (PMID 29385630)
- AHR, CGA, CYP11A1, CYP19A1 (PMID 28381288)
- PTGS2 (PMID 29089286)

Mono-benzyl phthalate results in increased expression of mRNA:
- CCL2, CD68, TNF (PMID 32015430)
- CGA, CYP11A1, EREG (PMID 29089286)
- BCL2, CCND1 (PMID 35487445)

Mono-benzyl phthalate results in increased activity of protein:
- NR1I2, PPARA, PPARD, PPARG (PMID 27551952)

Mono-benzyl phthalate binds to protein:
- PPARA, PPARD, PPARG (PMID 23843199)

Mono-benzyl phthalate results in decreased methylation of promoter:
- BCL2, CCND1 (PMID 35487445)

Mono-benzyl phthalate results in decreased expression of mRNA:
- CDKN2A, TP53 (PMID 35487445)

Mono-benzyl phthalate results in increased methylation of promoter:
- CDKN2A, TP53 (PMID 35487445)

Mono-benzyl phthalate results in increased expression of protein:
- CRP (PMID 21349512)
- PPARG (PMID 29089286)

Mono-benzyl phthalate results in increased secretion of protein:
- CGA (PMID 29089286)

Mono-benzyl phthalate results in increased activity of protein alternative form:
- NR1I3 (PMID 27551952)

Mono-benzyl phthalate results in decreased secretion of protein:
- SHBG (PMID 24945889)

Interactions in context:
- [mono(2-ethyl-5-hydroxyhexyl) phthalate co-treated with mono-(2-ethylhexyl)phthalate co-treated with mono(2-ethyl-5-oxohexyl)phthalate co-treated with 2-ethyl-5-carboxypentyl phthalate co-treated with mono-isobutyl phthalate co-treated with mono-benzyl phthalate co-treated with monobutyl phthalate metabolite co-treated with monoethyl phthalate co-treated with monobutyl phthalate] results in increased expression of ACTB mRNA (PMID 38992643)
- [mono(2-ethyl-5-hydroxyhexyl) phthalate co-treated with mono-isobutyl phthalate co-treated with mono-benzyl phthalate co-treated with methylparaben] results in increased expression of ACTB mRNA (PMID 38992643)
- mono-benzyl phthalate promotes the reaction [Dihydrotestosterone results in increased activity of AR protein] (PMID 28571686)
- [monoethyl phthalate co-treated with mono-(2-ethylhexyl)phthalate co-treated with monobutyl phthalate co-treated with mono-isobutyl phthalate co-treated with monoisononylphthalate co-treated with mono-benzyl phthalate] results in increased expression of BAX mRNA (PMID 35861251)
- [monoethyl phthalate co-treated with mono-(2-ethylhexyl)phthalate co-treated with monobutyl phthalate co-treated with mono-isobutyl phthalate co-treated with monoisononylphthalate co-treated with mono-benzyl phthalate] results in increased expression of BCL2 mRNA (PMID 35861251)
- [monoethyl phthalate co-treated with mono-(2-ethylhexyl)phthalate co-treated with monobutyl phthalate co-treated with mono-isobutyl phthalate co-treated with monoisononylphthalate co-treated with mono-benzyl phthalate] affects the expression of CASP3 mRNA (PMID 35861251)
- [monoethyl phthalate co-treated with mono-(2-ethylhexyl)phthalate co-treated with monobutyl phthalate co-treated with mono-isobutyl phthalate co-treated with monoisononylphthalate co-treated with mono-benzyl phthalate] results in increased expression of CASP8 mRNA (PMID 35861251)
- [monoethyl phthalate co-treated with mono-(2-ethylhexyl)phthalate co-treated with monobutyl phthalate co-treated with mono-isobutyl phthalate co-treated with monoisononylphthalate co-treated with mono-benzyl phthalate] results in increased expression of CAT mRNA (PMID 35861251)
- [mono(2-ethyl-5-hydroxyhexyl) phthalate co-treated with mono-(2-ethylhexyl)phthalate co-treated with mono(2-ethyl-5-oxohexyl)phthalate co-treated with 2-ethyl-5-carboxypentyl phthalate co-treated with mono-isobutyl phthalate co-treated with mono-benzyl phthalate co-treated with monoethyl phthalate co-treated with monobutyl phthalate] affects the expression of CCDC163 mRNA (PMID 37160244)
- [bisphenol A co-treated with mono-(2-ethylhexyl)phthalate co-treated with mono-benzyl phthalate co-treated with monobutyl phthalate] results in increased expression of CCR7 mRNA (PMID 30398665)
- [bisphenol A co-treated with mono-(2-ethylhexyl)phthalate co-treated with mono-benzyl phthalate co-treated with monobutyl phthalate] results in decreased expression of CD163 mRNA (PMID 30398665)
- [monoethyl phthalate co-treated with mono-(2-ethylhexyl)phthalate co-treated with monobutyl phthalate co-treated with mono-isobutyl phthalate co-treated with monoisononylphthalate co-treated with mono-benzyl phthalate] results in decreased expression of CDKN2A mRNA (PMID 35861251)
- [bisphenol A co-treated with mono-(2-ethylhexyl)phthalate co-treated with mono-benzyl phthalate co-treated with monobutyl phthalate] results in increased expression of CXCL10 mRNA (PMID 30398665)
- [mono(2-ethyl-5-hydroxyhexyl) phthalate co-treated with mono-(2-ethylhexyl)phthalate co-treated with mono(2-ethyl-5-oxohexyl)phthalate co-treated with 2-ethyl-5-carboxypentyl phthalate co-treated with mono-isobutyl phthalate co-treated with mono-benzyl phthalate co-treated with monoethyl phthalate co-treated with monobutyl phthalate] affects the expression of DCAKD mRNA (PMID 37160244)
- [monoethyl phthalate co-treated with mono-(2-ethylhexyl)phthalate co-treated with monobutyl phthalate co-treated with mono-isobutyl phthalate co-treated with monoisononylphthalate co-treated with mono-benzyl phthalate] results in increased expression of DICER1 mRNA (PMID 35861251)
- [monoethyl phthalate co-treated with mono-(2-ethylhexyl)phthalate co-treated with monobutyl phthalate co-treated with mono-isobutyl phthalate co-treated with monoisononylphthalate co-treated with mono-benzyl phthalate] affects the expression of DNMT1 mRNA (PMID 35861251)
- [monoethyl phthalate co-treated with mono-(2-ethylhexyl)phthalate co-treated with monobutyl phthalate co-treated with mono-isobutyl phthalate co-treated with monoisononylphthalate co-treated with mono-benzyl phthalate] results in increased expression of DNMT1 mRNA (PMID 35861251)
- [monoethyl phthalate co-treated with mono-(2-ethylhexyl)phthalate co-treated with monobutyl phthalate co-treated with mono-isobutyl phthalate co-treated with monoisononylphthalate co-treated with mono-benzyl phthalate] results in increased expression of DROSHA mRNA (PMID 35861251)
- mono-benzyl phthalate promotes the reaction [Estradiol results in increased activity of ESR1 protein] (PMID 28571686)
- [monoethyl phthalate co-treated with mono-(2-ethylhexyl)phthalate co-treated with monobutyl phthalate co-treated with mono-isobutyl phthalate co-treated with monoisononylphthalate co-treated with mono-benzyl phthalate] affects the expression of ESR1 mRNA (PMID 35861251)
- mono-benzyl phthalate promotes the reaction [Estradiol results in increased activity of ESR2 protein] (PMID 28571686)
- [mono(2-ethyl-5-hydroxyhexyl) phthalate co-treated with mono-(2-ethylhexyl)phthalate co-treated with mono(2-ethyl-5-oxohexyl)phthalate co-treated with 2-ethyl-5-carboxypentyl phthalate co-treated with mono-isobutyl phthalate co-treated with mono-benzyl phthalate co-treated with monobutyl phthalate metabolite co-treated with monoethyl phthalate co-treated with monobutyl phthalate] affects the expression of EXOSC1 mRNA (PMID 38992643)
- [mono(2-ethyl-5-hydroxyhexyl) phthalate co-treated with mono-isobutyl phthalate co-treated with mono-benzyl phthalate co-treated with methylparaben] results in decreased expression of EXOSC1 mRNA (PMID 38992643)
- [FLG gene polymorphism affects the susceptibility to butylbenzyl phthalate] which affects the abundance of mono-benzyl phthalate (PMID 24380925)
- [mono(2-ethyl-5-hydroxyhexyl) phthalate co-treated with mono-isobutyl phthalate co-treated with mono-benzyl phthalate co-treated with methylparaben] affects the expression of GNPDA1 mRNA (PMID 38992643)
- [mono(2-ethyl-5-hydroxyhexyl) phthalate co-treated with mono-(2-ethylhexyl)phthalate co-treated with mono(2-ethyl-5-oxohexyl)phthalate co-treated with 2-ethyl-5-carboxypentyl phthalate co-treated with mono-isobutyl phthalate co-treated with mono-benzyl phthalate co-treated with monobutyl phthalate metabolite co-treated with monoethyl phthalate co-treated with monobutyl phthalate] results in decreased expression of GORASP2 mRNA (PMID 38992643)
- [mono(2-ethyl-5-hydroxyhexyl) phthalate co-treated with mono-isobutyl phthalate co-treated with mono-benzyl phthalate co-treated with methylparaben] affects the expression of GORASP2 mRNA (PMID 38992643)
- [mono(2-ethyl-5-hydroxyhexyl) phthalate co-treated with mono-(2-ethylhexyl)phthalate co-treated with mono(2-ethyl-5-oxohexyl)phthalate co-treated with 2-ethyl-5-carboxypentyl phthalate co-treated with mono-isobutyl phthalate co-treated with mono-benzyl phthalate co-treated with monoethyl phthalate co-treated with monobutyl phthalate] affects the expression of IFI6 mRNA (PMID 37160244)
- [bisphenol A co-treated with mono-(2-ethylhexyl)phthalate co-treated with mono-benzyl phthalate co-treated with monobutyl phthalate] results in increased expression of IL6 mRNA (PMID 30398665)
- [butylbenzyl phthalate results in increased abundance of mono-benzyl phthalate] which affects the secretion of MIR126 (PMID 33885134)
- [butylbenzyl phthalate results in increased abundance of mono-benzyl phthalate] which affects the secretion of MIR127 (PMID 33885134)
- [monoethyl phthalate co-treated with mono-(2-ethylhexyl)phthalate co-treated with monobutyl phthalate co-treated with mono-isobutyl phthalate co-treated with monoisononylphthalate co-treated with mono-benzyl phthalate] results in increased expression of MIR141 mRNA (PMID 35861251)
- [butylbenzyl phthalate results in increased abundance of mono-benzyl phthalate] which affects the secretion of MIR143 (PMID 33885134)
- [butylbenzyl phthalate results in increased abundance of mono-benzyl phthalate] which affects the secretion of MIR150 (PMID 33885134)
- [monoethyl phthalate co-treated with mono-(2-ethylhexyl)phthalate co-treated with monobutyl phthalate co-treated with mono-isobutyl phthalate co-treated with monoisononylphthalate co-treated with mono-benzyl phthalate] affects the expression of MIR184 mRNA (PMID 35861251)
- [butylbenzyl phthalate results in increased abundance of mono-benzyl phthalate] which affects the secretion of MIR193A (PMID 33885134)
- [butylbenzyl phthalate results in increased abundance of mono-benzyl phthalate] which affects the secretion of MIR221 (PMID 33885134)
- [butylbenzyl phthalate results in increased abundance of mono-benzyl phthalate] which affects the secretion of MIR25 (PMID 33885134)
- [butylbenzyl phthalate results in increased abundance of mono-benzyl phthalate] which affects the secretion of MIR320A (PMID 33885134)
- [butylbenzyl phthalate results in increased abundance of mono-benzyl phthalate] which affects the secretion of MIR324 (PMID 33885134)
- [butylbenzyl phthalate results in increased abundance of mono-benzyl phthalate] which affects the secretion of MIR328 (PMID 33885134)
- [butylbenzyl phthalate results in increased abundance of mono-benzyl phthalate] which affects the secretion of MIR345 (PMID 33885134)
- [butylbenzyl phthalate results in increased abundance of mono-benzyl phthalate] which affects the secretion of MIR376A1 (PMID 33885134)
- [butylbenzyl phthalate results in increased abundance of mono-benzyl phthalate] which affects the secretion of MIR451A (PMID 33885134)
- [butylbenzyl phthalate results in increased abundance of mono-benzyl phthalate] which affects the secretion of MIR483 (PMID 33885134)
- [butylbenzyl phthalate results in increased abundance of mono-benzyl phthalate] which affects the secretion of MIR532 (PMID 33885134)
- [butylbenzyl phthalate results in increased abundance of mono-benzyl phthalate] which affects the secretion of MIR572 (PMID 33885134)
- [butylbenzyl phthalate results in increased abundance of mono-benzyl phthalate] which affects the secretion of MIR574 (PMID 33885134)
- [butylbenzyl phthalate results in increased abundance of mono-benzyl phthalate] which affects the secretion of MIR99B (PMID 33885134)
- [monoethyl phthalate co-treated with mono-(2-ethylhexyl)phthalate co-treated with monobutyl phthalate co-treated with mono-isobutyl phthalate co-treated with monoisononylphthalate co-treated with mono-benzyl phthalate] affects the expression of MKI67 mRNA (PMID 35861251)
- [bisphenol A co-treated with mono-(2-ethylhexyl)phthalate co-treated with mono-benzyl phthalate co-treated with monobutyl phthalate] results in increased secretion of MMP9 protein (PMID 30398665)
- [bisphenol A co-treated with mono-(2-ethylhexyl)phthalate co-treated with mono-benzyl phthalate co-treated with monobutyl phthalate] results in decreased expression of MRC1 mRNA (PMID 30398665)
- [mono(2-ethyl-5-hydroxyhexyl) phthalate co-treated with mono-(2-ethylhexyl)phthalate co-treated with mono(2-ethyl-5-oxohexyl)phthalate co-treated with 2-ethyl-5-carboxypentyl phthalate co-treated with mono-isobutyl phthalate co-treated with mono-benzyl phthalate co-treated with monoethyl phthalate co-treated with monobutyl phthalate] affects the expression of PFAS mRNA (PMID 37160244)
- [mono(2-ethyl-5-hydroxyhexyl) phthalate co-treated with mono-(2-ethylhexyl)phthalate co-treated with mono(2-ethyl-5-oxohexyl)phthalate co-treated with 2-ethyl-5-carboxypentyl phthalate co-treated with mono-isobutyl phthalate co-treated with mono-benzyl phthalate co-treated with monobutyl phthalate metabolite co-treated with monoethyl phthalate co-treated with monobutyl phthalate] affects the expression of RNR2 mRNA (PMID 38992643)
- [mono(2-ethyl-5-hydroxyhexyl) phthalate co-treated with mono-isobutyl phthalate co-treated with mono-benzyl phthalate co-treated with methylparaben] affects the expression of RNR2 mRNA (PMID 38992643)
- [Phthalic Acids results in increased abundance of mono-benzyl phthalate] which results in increased expression of and results in increased secretion of SHBG protein (PMID 28637469)
- [monoethyl phthalate co-treated with mono-(2-ethylhexyl)phthalate co-treated with monobutyl phthalate co-treated with mono-isobutyl phthalate co-treated with monoisononylphthalate co-treated with mono-benzyl phthalate] results in increased expression of SOD1 mRNA (PMID 35861251)
- [mono(2-ethyl-5-hydroxyhexyl) phthalate co-treated with mono-(2-ethylhexyl)phthalate co-treated with mono(2-ethyl-5-oxohexyl)phthalate co-treated with 2-ethyl-5-carboxypentyl phthalate co-treated with mono-isobutyl phthalate co-treated with mono-benzyl phthalate co-treated with monoethyl phthalate co-treated with monobutyl phthalate] affects the expression of SPRY4-AS1 mRNA (PMID 37160244)
- [mono(2-ethyl-5-hydroxyhexyl) phthalate co-treated with mono-(2-ethylhexyl)phthalate co-treated with mono(2-ethyl-5-oxohexyl)phthalate co-treated with 2-ethyl-5-carboxypentyl phthalate co-treated with mono-isobutyl phthalate co-treated with mono-benzyl phthalate co-treated with monobutyl phthalate metabolite co-treated with monoethyl phthalate co-treated with monobutyl phthalate] results in decreased expression of TP53I13 mRNA (PMID 38992643)
- [mono(2-ethyl-5-hydroxyhexyl) phthalate co-treated with mono-isobutyl phthalate co-treated with mono-benzyl phthalate co-treated with methylparaben] results in increased expression of TP53I13 mRNA (PMID 38992643)
- [butylbenzyl phthalate results in increased abundance of mono-benzyl phthalate] which affects the secretion of VTRNA2-1 (PMID 33885134)

Effects on cell and tissue processes:
- mono-benzyl phthalate affects adipose tissue development, in Adipose Tissue (PMID 31275917)
- mono-benzyl phthalate affects adult walking behavior (PMID 37018009)
- mono-benzyl phthalate results in decreased C-5 methylation of cytosine, in Leukocytes, Mononuclear (PMID 35487445)
- [[Endocrine Disruptors results in increased abundance of mono-benzyl phthalate] which affects cholesterol homeostasis] which results in decreased abundance of Cholesterol, in Blood (PMID 34425642)
- [butylbenzyl phthalate results in increased abundance of mono-benzyl phthalate] which results in decreased cognition, in Brain (PMID 36746855)
- mono-benzyl phthalate results in decreased cognition, in Brain (PMID 25493564)
- [[Phthalic Acids results in increased abundance of mono-benzyl phthalate] which results in decreased dehydroepiandrosterone secretion] which results in decreased abundance of Dehydroepiandrosterone Sulfate, in Serum (PMID 28637469)
- mono-benzyl phthalate results in decreased development of secondary male sexual characteristics, in Genitalia, Male (PMID 24945889)
- [Phthalic Acids results in increased abundance of mono-benzyl phthalate] which results in decreased development of secondary male sexual characteristics, in Genitalia, Male (PMID 28637469)
- mono-benzyl phthalate affects glucose metabolic process, in Blood (PMID 25726127)
- mono-benzyl phthalate results in decreased head development, in Head (PMID 26196298)
- [monoethyl phthalate co-treated with mono-(2-ethylhexyl)phthalate co-treated with monobutyl phthalate co-treated with mono-isobutyl phthalate co-treated with monoisononylphthalate co-treated with mono-benzyl phthalate] results in increased negative regulation of cellular metabolic process, in Prostate, Epithelial Cells, Cell Line, Tumor (PMID 35861251)
- [monoethyl phthalate co-treated with mono-(2-ethylhexyl)phthalate co-treated with monobutyl phthalate co-treated with mono-isobutyl phthalate co-treated with monoisononylphthalate co-treated with mono-benzyl phthalate] results in increased negative regulation of cellular metabolic process, in Prostate, Epithelial Cells, Cell Line, Transformed (PMID 35861251)
- [bisphenol A co-treated with mono-(2-ethylhexyl)phthalate co-treated with mono-benzyl phthalate co-treated with monobutyl phthalate] results in decreased phagocytosis, in Monocytes, Cell Line (PMID 30398665)
- [monoethyl phthalate co-treated with mono-(2-ethylhexyl)phthalate co-treated with monobutyl phthalate co-treated with mono-isobutyl phthalate co-treated with monoisononylphthalate co-treated with mono-benzyl phthalate] results in increased positive regulation of cell migration, in Prostate, Epithelial Cells, Cell Line, Tumor (PMID 35861251)
- [monoethyl phthalate co-treated with mono-(2-ethylhexyl)phthalate co-treated with monobutyl phthalate co-treated with mono-isobutyl phthalate co-treated with monoisononylphthalate co-treated with mono-benzyl phthalate] results in increased positive regulation of cell migration, in Prostate, Epithelial Cells, Cell Line, Transformed (PMID 35861251)
- [bisphenol A co-treated with mono-(2-ethylhexyl)phthalate co-treated with mono-benzyl phthalate co-treated with monobutyl phthalate] results in increased positive regulation of cytokine production involved in inflammatory response, in Monocytes, Cell Line (PMID 30398665)
- mono-benzyl phthalate results in increased positive regulation of intracellular estrogen receptor signaling pathway, in Mammary Glands, Human, Cell Line (PMID 25449125)
- [butylbenzyl phthalate results in increased abundance of mono-benzyl phthalate] which affects regulation of glomerular filtration, in Kidney (PMID 32645486)
- [mono-benzyl phthalate affects regulation of thyroid hormone generation] which affects the abundance of Thyroxine, in Serum (PMID 32464474)
- [mono-benzyl phthalate affects regulation of thyroid hormone generation] which affects the abundance of Triiodothyronine, in Serum (PMID 32464474)
- [[Phthalic Acids results in increased abundance of mono-benzyl phthalate] which results in increased thyroid hormone generation] which results in increased secretion of Triiodothyronine, in Serum (PMID 31093596)
